MNXR111574: R07991

Reaction: (S)-eriodictyol (MNXM1326) = trans-2',3,4,4',6'-pentahydroxychalcone (MNXM1371364)
Mass and charge balanced.
Compounds:
- (S)-eriodictyol (MNXM1326; chebi:28412), C15H12O6, charge 0, SMILES O=C1C[C@@H](C2=CC(O)=C(O)C=C2)OC2=C1C(O)=CC(O)=C2
- trans-2',3,4,4',6'-pentahydroxychalcone (MNXM1371364; chebi:48967), C15H12O6, charge 0, SMILES O=C(/C=C/C1=CC=C(O)C(O)=C1)C1=C(O)C=C(O)C=C1O

The same reaction in each source database:
- KEGG R07991: Eriodictyol chalcone <=> Eriodictyol
- ModelSEED rxn07781 (R07991): H+ + Eriodictyol chalcone = Eriodictyol
